Compound: 2-Chloronitrobenzene
KEGG compound C14407
Also called: 1-Chloro-2-nitrobenzene

Properties
  Formula: C6H4ClNO2
  Exact mass: 156.9931
  Mol weight: 157.55

Cross-references
  CAS: 88-73-3
  PubChem: 17395407
  ChEBI: 34270
  J-GLOBAL: J3.546G
